MNXR186544: reaction in the MetaNetX namespace

Reaction: Apo-FeFe-hydrogenase-Subunits = Active-FeFe-hydrogenase-Subunits
Not balanced or not checked.
Compounds:
- Apo-FeFe-hydrogenase-Subunits (MNXM1101001; seedM:cpd36297)
- Active-FeFe-hydrogenase-Subunits (MNXM1101048; seedM:cpd36582)

The same reaction in each source database:
- ModelSEED rxn45855: Apo-FeFe-hydrogenase-Subunits = Active-FeFe-hydrogenase-Subunits
